EC 1.2.1.12: glyceraldehyde-3-phosphate dehydrogenase (phosphorylating) (BRENDA) (part 4 of 17)
Reaction: D-glyceraldehyde 3-phosphate + phosphate + NAD+ = 3-phospho-D-glyceroyl phosphate + NADH + H+
Purification in Homo sapiens: 4 enzyme forms: E6.6, E6.8, E8.5 and E9.0 [Ryzlak 1988]; by affinity chromatography on a Hi-Trap chelating column charged with nickel sulfate, the His tag is cleaved and the enzyme is purified by an additional gel filtration step [Ismail 2005]; using Ni-NTA resin and a HiTrap Blue column, the His tag is removed [Jenkins 2006]; red blood cell cytosol is prepared by hypotonic shock or freeze-thawing cycles, membranes are prepared by hypotonic lysis [Omodeo Sale 2005]; GST-fusion proteins are expressed in Escherichia coli and subsequently purified by absorption to glutathione-Sepharose beads, GST is seperated by digestion with thrombin protease [Carujo 2006]; Ni2+-NTA agarose resin chromatography [Kim 2007a]; phenyl Sepharose column chromatography [Shchutskaya 2008]; DEAE-Sepharose column chromatography, ammonium sulfate precipitation, phenyl-Sepharose 6 column chromatography, and Superose 6 gel filtration [Tsuchiya 2007]; analytical centrifugation [Harada 2007]; Ni-NTA agarose resin chromatography and Hi-Load 16/60 Superdex gel filtration [Nakajima 2007]; use of immunoaffinity column chromatography [Mountassif 2009]; from normal leukocytes of healthy subjects, leukocytes of chronic myeloid leukemia patients and from sarcoma tissue [Patra 2009]; Ni-Sepharose column chromatography and Superdex S75 gel filtration [Chaikuad 2011]; recombinant truncated mutant dN-GAPDS by cation exchange chromatography from Escherichia coli strain BL21(DE3). Recombinant enzyme mutants P197A and P164A by ammonium sulfate fractionation and dialysis, followed by anion exchange chromatography, the flow-through is further purified by hydrophobic interaction chromatography [Kuravsky 2014]; recombinant wild-type enzyme from Escherichia coli strain BL21(DE3) [Kuravsky 2014, Kuravsky 2015]; recombinant wild-type and truncated mutant dN-GAPDS by cation exchange chromatography from Escherichia coli strain BL21(DE3), mutant dNGAPDS D311N by ammonium sulfate fractionation, and dialysis, followed by anion exchange chromatography, the flow-through is further purified by hydrophobic interaction chromatography [Kuravsky 2015]; from HeLa cells [Maurer 2015]; extracellular serum isozyme by immunoaffinity purification combined with anion exchange chromatography by using DEAE affigel blue chromatography [Kunjithapatham 2015]; recombinant GST-tagged tGAPDHS from gapA-deficient Escherichia coli strain DS112 by glutathione affinity chromatography, and on-column cleavage of the GST-tag by bovine thrombin before elution of the enzyme [Danshina 2016]
Purification in Homo sapiens: native enzyme from HeLa cells by ammonium sulfate fractionation followed by the heparin affinity chromatography, anion exchange chromatgraphy, and gel filtration [Kosova 2015]; recombinant untagged enzyme partially from Escherichia coli strain Rosetta 2 (DE3) by ammonium sulfate fractionation and precipitation in cyrstals, followed by desalting gel filtration, to homogeneity, method evaluation [Barinova 2017]
Renaturation in Homo sapiens: after 6 months of storage, the specific activity of hGAPDH decreases to 10-15% of the original value due to the reversible oxidation of the enzyme. Reactivation of the enzyme by dissolving in 10 mM potassium phosphate, pH 7.4, and 5 mM DTT, to 1 mg/ml concentration, 2-4 h of incubation at 20-25°C, the specific activity of hGAPDH increases 5-7-fold. Alternatively, the enzyme can be dialyzed against required buffer solution containing 5 mM DTT [Barinova 2017]
Application in Homo sapiens: medicine (functions are of chemotherapeutic interest, structure is a necessity for structure-based drug design) [Ismail 2005]; medicine (target for the design of antitrypanosomatid and anti-apoptosis drugs) [Jenkins 2006]; medicine (pathogenesis of Porphyromonas gingivalis involves interaction with oral mucosal epithelial cells, mediated by binding glyceraldehyde-3-phosphate dehydrogenase) [Sojar 2005]; medicine (action as a selective insulin receptor modulator) [Kim 2007b]; medicine glyceraldehyde 3-phosphate dehydrogenase may be involved in the postranscriptional regulation of hepatitis B virus. Recombinant glyceraldehyde 3-phosphate dehydrogenase binds to hepatitis B virus regulatory element RNA in vitro and inhibits hepatitis B virus regulatory element function. Overexpression of glyceraldehyde 3-phosphate dehydrogenase depresses the expression of hepatitis B virus antigen [Li 2009]; medicine (glyceraldehyde 3-phosphate dehydrogenase from malignant sources shows altered properties compared with enzyme from healthy subjects) [Patra 2009]; medicine (among 256 ovarian and fallopian tube cancer specimens, GAPDH is regulated, with almost 50% of specimens having no GAPDH staining.Low GAPDH staining is associated with a low macrophage colony stimulating factor CSF-1 score) [Zhou 2008]; selective inhibition of GAPDHS, one of the glycolytic isozymes with restricted expression during spermatogenesis, is a potential strategy for the development of a non-hormonal contraceptive that directly blocks sperm function. Detailed structural comparisons of sperm-specific glyceraldehyde 3-phosphate dehydrogenase, spermatogenic (GAPDHS) and the somatic glyceraldehyde 3-phosphate dehydrogenase (GAPDH) isozyme can facilitate the identification of selective GAPDHS inhibitors for contraceptive development [Danshina 2016]; medicine (GAPDHS, which is regulated by SOX10, controls glycolysis and contributes to uveal melanoma tumorigenesis, is a therapeutic target in cancer therapy) [Ding 2021]
Names used in Homo sapiens: GAPDH [Mazzola 2003, Graven 2003, Yamaguchi 2003, Ismail 2005, Jenkins 2006, Mazzola 2005, Sojar 2005, Carujo 2006, Wu 2007, Kim 2007a, Shchutskaya 2008, Loecken 2008, Tsuchiya 2007, Harada 2007, Nakajima 2007, Kim 2007b, Seo 2008, Koelln 2010, Guido 2010, Arutyunova 2013, Maurer 2015, Zhang 2017, Qvit 2016, Kunjithapatham 2015, Danshina 2016]; GAPDH [Kosova 2015, Suzuki 2015, Barinova 2017]; glyceraldehyde-3-phosphate dehydrogenase [Graven 2003, Ismail 2005, Mazzola 2005, Omodeo Sale 2005, Sojar 2005, Carujo 2006, Arutyunova 2013, Kuravsky 2014, Kuravsky 2015, Zhang 2017, Qvit 2016, Kunjithapatham 2015, Kosova 2015, Ding 2021, Barinova 2017]; D-glyceraldehyde-3-phosphate dehydrogenase [Jenkins 2006, Wu 2007, Kim 2007a, Nakajima 2007, Arutyunova 2013, Maurer 2015]; HsGAPDH [Jenkins 2006]; G3PD [Omodeo Sale 2005, Omodeo-Sale 2007]; GAPD (somatic isoenzyme of glyceraldehyde-3-phosphate dehydrogenase) [Kuravsky 2007]; GAPDS (sperm-specific isoenzyme of glyceraldehyde-3-phosphate dehydrogenase) [Kuravsky 2007]; GAPDS (sperm-specific GADPH) [Shchutskaya 2008]; glyceraldehyde 3-phosphate dehydrogenase [Loecken 2008, Kishimoto 2016, Danshina 2016, Suzuki 2015]; GADPH [Vissing 2008]; GAPDS [Chaikuad 2011, Kuravsky 2014, Kuravsky 2015]; sperm-specific glyceraldehyde-3-phosphate dehydrogenase [Chaikuad 2011, Kuravsky 2014, Kuravsky 2015, Ding 2021]; GAPD [Kuravsky 2014]; somatic GAPD [Kuravsky 2015]; sperm-specific GAPDS [Kuravsky 2015]; GAPDHS [Danshina 2016, Margaryan 2015, Ding 2021]; glyceraldehyde 3-phosphate dehydrogenase-S [Danshina 2016]; somatic glyceraldehyde 3-phosphate dehydrogenase [Danshina 2016]; sperm-specific glyceraldehyde 3-phosphate dehydrogenase [Danshina 2016]; UDG [Kosova 2015]; uracil-DNA glycosylase [Kosova 2015]; glyceraldehyde-3-phosphate dehydrogenase-spermatogenic protein [Margaryan 2015]; hGAPDH [Barinova 2017]

Protein in Arabidopsis thaliana: studied in [Marri 2005a, Marri 2005b, Zaffagnini 2007, Trost 2006, Baek 2008, Rius 2008, Takeda 2015, Anoman 2016]; GAPC1 (P25858), At1g13440 (Q56WJ4) (GAPC1 (P25858): ecotype Columbia; GAPC1 (P25858): isoform GapC1; At1g13440 (Q56WJ4): isoform GapC2) [Holtgrefe 2008]; GAPCP2 (Q5E924), GAPCP1 (Q9SAJ6) (GAPCP2 (Q5E924): isoform GAPCp2; GAPCP1 (Q9SAJ6): isoform GAPCp1) [Munoz-Bertomeu 2009]; GAPC1 (P25858) [Bedhomme 2012]; GAPC1 (P25858) (ecotype Columbia) [Vescovi 2013]; GAPC1 (P25858), GAPC2 (Q9FX54) [Guo 2014a, Guo 2014b, Moreno 2021]; GAPCP2 (Q5E924), GAPCP1 (Q9SAJ6) [Anoman 2015]
Natural substrates and products in Arabidopsis thaliana: 3-phospho-D-glyceroyl phosphate + NADH + H+ -> D-glyceraldehyde 3-phosphate + phosphate + NAD+ [Marri 2005b, Zaffagnini 2007, Trost 2006]; D-glyceraldehyde 3-phosphate + phosphate + NAD+ -> 3-phospho-D-glyceroyl phosphate + NADH + H+ [Bedhomme 2012, Vescovi 2013, Takeda 2015, Guo 2014b, Anoman 2015, Moreno 2021]; D-glyceraldehyde 3-phosphate + phosphate + NAD+ <=> 3-phospho-D-glyceroyl phosphate + NADH + H+ [Anoman 2016]
Substrates and products in Arabidopsis thaliana: D-glyceraldehyde 3-phosphate + phosphate + NAD+ -> 3-phospho-D-glyceroyl phosphate + NADH + H+ [Holtgrefe 2008]; D-glyceraldehyde 3-phosphate + phosphate + NAD+ -> 3-phospho-D-glyceroyl phosphate + NADH [Bedhomme 2012]; enzymatic activity strictly depends on residue Cys149. Catalytic Cys149 is the only solvent-exposed cysteine of the protein and its thiol is relatively acidic, pKa =5.7 [Bedhomme 2012]
Cofactors in Arabidopsis thaliana: NADH [Marri 2005b, Zaffagnini 2007, Trost 2006, Anoman 2016]; NAD+ [Holtgrefe 2008, Vescovi 2013, Takeda 2015, Guo 2014b, Anoman 2015, Anoman 2016, Moreno 2021]; NAD+ (dependent on, the activity with NADPH is negligible (0.15% of the NADH-dependent specific activity)) [Bedhomme 2012]
Inhibitors (-) in Arabidopsis thaliana: dithiothreitol (DTT) [Marri 2005b]; H2O2 [Marri 2005b]; CuCl2 (1 mM) [Zaffagnini 2007]; Diamide (1 mM) [Zaffagnini 2007]; glutathione (5 mM oxidized glutathione, GSSG, formation of mixed disulfide between glutathione and A4-GAPDH results in the inhibition of enzyme activity) [Zaffagnini 2007]; H2O2 (1 mM) [Zaffagnini 2007]; glutathione (inactivation with 10 mM glutathione is reversible upon addition of 20 mM dithiothreitol) [Holtgrefe 2008]; oxidized glutathione (inactivation, at least partially reversible upon addition of dithiothreitol. Both residues C155 and C159 are found glutathionylated; inactivation, at least partially reversible upon addition of dithiothreitol. Both residues C155 and C159 are found glutathionylated) [Holtgrefe 2008]; S-nitrosoglutathione (inactivation, at least partially reversible upon addition of dithiothreitol. Both residues C155 and C159 are found nitrosylated; inactivation, at least partially reversible upon addition of dithiothreitol. Both residues C155 and C159 are found nitrosylated; inactivation with 0.5 mM S-nitrosoglutathione is reversible upon addition of 20 mM dithiothreitol) [Holtgrefe 2008]; H2O2 (inhibits enzyme activity by converting the thiolate of Cys149 into irreversibly oxidized forms, -SO2- and SO3- via a labile sulfenate intermediate SO?. Reduced glutathione prevents this irreversible process by reacting with Cys149 sulfenates to give rise to a mixed disulfide. Glutathionylated enzyme can be fully reactivated either by cytosolic glutaredoxin, via a glutathione-dependent monothiol mechanism, or, less efficiently, by cytosolic thioredoxins physiologically reduced by NADPH:thioredoxin reductase) [Bedhomme 2012]; H2O2 (isoform GAPC1 is irreversibly inhibited in a time- and concentration-dependent manner) [Vescovi 2013]; nitric oxide (isoform GAPC1 is irreversibly inhibited in a time- and concentration-dependent manner) [Vescovi 2013]; no inhibition by treatment with single amino acids (Tyr and Asp) or chemically unrelated dipeptide (Ile-Glu); no inhibition by treatment with single amino acids (Tyr and Asp) or chemically unrelated dipeptide (Ile-Glu) [Moreno 2021]; Tyr-Asp (a proteogenic dipeptide Tyr-Asp acting as regulatory small molecule, which improves plant tolerance to oxidative stress by directly interfering with glucose metabolism. Tyr-Asp feeding induced a shift of glucose 6-phosphate (G6P) utilization from glycolysis to the pentose phosphate pathway (PPP), thereby altering redox equilibrium of the NADP(H) pool and improving tolerance to oxidative stress. 23% inhibition at 0.1 mM. Tyr-Asp treatment improves plant performance under stress conditions; a proteogenic dipeptide Tyr-Asp acting as regulatory small molecule, which improves plant tolerance to oxidative stress by directly interfering with glucose metabolism. Tyr-Asp feeding induced a shift of glucose 6-phosphate (G6P) utilization from glycolysis to the pentose phosphate pathway (PPP), thereby altering redox equilibrium of the NADP(H) pool and improving tolerance to oxidative stress. 23% inhibition at 0.1 mM. Tyr-Asp treatment improves plant performance under stress conditions) [Moreno 2021]
Specific activity in Arabidopsis thaliana: 30 µmol/min/mg (purified isozyme GapC1) [Holtgrefe 2008]; 33 µmol/min/mg (purified GapC2 C159S mutant isozyme) [Holtgrefe 2008]; 60 µmol/min/mg (purified isozyme GapC2) [Holtgrefe 2008]; 0.4 µmol/min/mg (mutant enzyme C149S, 50 mM Tris/HCl (pH 7.5), at 25°C) [Bedhomme 2012]; 0.4 µmol/min/mg (mutant C149S, pH 7.5, 25°C) [Bedhomme 2012]; 51.1 µmol/min/mg (mutant enzyme C153S, 50 mM Tris/HCl (pH 7.5), at 25°C) [Bedhomme 2012]; 51.1 µmol/min/mg (mutant C153S, pH 7.5, 25°C) [Bedhomme 2012]; 55.5 µmol/min/mg (wild-type, pH 7.5, 25°C) [Bedhomme 2012]; 55.5 µmol/min/mg (His-tagged wild type enzyme, 50 mM Tris/HCl (pH 7.5), at 25°C) [Bedhomme 2012]
Function in Arabidopsis thaliana: physiological function (GAPDH controls generation of H2O2 by the proapoptotic family member Bax and heat shock, which in turn suppresses cell death in yeast and plant cells) [Baek 2008]; physiological function (gapc-1 null mutant line shows a delay in growth, morpholigical alterations in siliques, and low seed number. Embryo development is altered, showing abortions and empty embryonic sacs in basal and apical siliques, respectively. Mutant shows a decrease in ATP levels and reduced respiratory rate as well as a decrease in the expression and activity of aconitase and succinate dehydrogenase and reduced levels of pyruvate and several Krebs cycle intermediates, and increased reactive oxygen species levels) [Rius 2008]; physiological function (double mutants lacking both plastidial isoforms gapcp1 and gapcp2 display a drastic phenotype of arrested root development, dwarfism, and sterility. In spite of their low gene expression level, GAPCp down-regulation leads to altered gene expression and to drastic changes in the sugar and amino acid balance of the plant. GAPCps are important for the synthesis of serine in roots. Serine supplementation to the growth medium rescues root developmental arrest and restores normal levels of carbohydrates and sugar biosynthetic activities in gapcp double mutants) [Munoz-Bertomeu 2009]; physiological function (cadmium-induced stress in seedlings roots induces nitric oxide accumulation, cytosolic oxidation, activation of the GAPC1 promoter, GAPC1 protein accumulation in enzymatically inactive form, and strong relocalization of GAPC1 to the nucleus. All the effects are detected in the same zone of the root tip. In vitro, GAPC1 is inactivated by either nitric oxide donors or hydrogen peroxide, but no inhibition is directly provided by cadmium) [Vescovi 2013]; physiological function (knockout or overexpression of isoforms GapC1 and GapC2 causes significant changes in the level of intermediates in the glycolytic pathway and the ratios of ATP/ADP and NAD(P)H/NAD(P). Double knockout seeds have about 3% of dry weight decrease in oil content compared with wild type. In transgenic seeds under the constitutive 35S promoter, oil content is increased up to 42% of dry weight compared with 36% in the wild type and the fatty acid composition is altered. These transgenic lines exhibit decreased fertility. Seed-specific overexpression lines have more than 3% increase in seed oil without compromised seed yield or fecundity) [Guo 2014a]
Function in Arabidopsis thaliana: physiological function (possible role of NAD+-dependent glyceraldehyde-3-phosphate dehydrogenase in growth promotion of Arabidopsis seedlings by low levels of selenium. The pro-growth effect of selenium arises enhancing mitochondrial performance in a GSH-dependent manner, in which NAD-GAPDH may serve as a key regulator) [Takeda 2015]; malfunction (knockout or overexpression of GAPC isozymes causes significant changes in the level of intermediates in the glycolytic pathway and the ratios of ATP/ADP and NAD(P)H/NAD(P). Two double knockout seeds show over 3% of dry weight decrease in oil content compared with that of the wild-type. In transgenic seeds under the constitutive 35S promoter, oil content is increased up to 42% of dry weight compared with 36% in the wild-type and the fatty acid composition is altered. The transgenic lines exhibit decreased fertility. Seed-specific overexpression lines show over 3% increase in seed oil without compromised seed yield or fecundity, phenotypes, overview) [Guo 2014b]; metabolism (the enzyme is involved in glycolysis catalyzing a key reaction) [Guo 2014b]; physiological function (two cytosolic GAPC isozymes play important roles in cellular metabolism and seed oil accumulation. GAPC levels play important roles in the overall cellular production of reductants, energy, and carbohydrate metabolites, and GAPC levels are directly correlated with seed oil accumulation) [Guo 2014b]; malfunction (transcriptomic and metabolomic analyses indicate that the lack of GAPCp activity affects nitrogen and carbon metabolism as well as mineral nutrition and that glycerate and glutamine are the main metabolites responding to GAPCp activity, phenotypic analysis, detailed overview. Mutants gapcp1gapcp2 display a drastic reduction not only of root growth but also of the aerial part (AP) when grown both on plates and in greenhouse conditions. This phenotype is observed in double homozygous mutants only. Single mutants (gapcp1 or gapcp2) or mutant plants homozygous for one of the genes and heterozygous for the other are phenotypically indistinguishable from the wild-type plants. At the adult stage, GAPCp1 expression in the AP is able to complement the sterile phenotype of gapcp1gapcp2, resulting in plants with siliques and fertile seeds. The developmental pattern of gapcp1gapcp2 RBCS:GAPCp1 is also altered as compared with gapcp1gapcp2, probably as a consequence of the fertile phenotype, displaying shorter shoots than gapcp1gapcp2. A similar developmental pattern alteration is observed in the sterile gapcp1gapcp2 35S:GAPCp1 lines) [Anoman 2015]
Function in Arabidopsis thaliana: malfunction (transcriptomic and metabolomic analyses indicate that the lack of GAPCp activity affects nitrogen and carbon metabolism as well as mineral nutrition and that glycerate and glutamine are the main metabolites responding to GAPCp activity, phenotypic analysis, detailed overview. Mutants gapcp1gapcp2 display a drastic reduction not only of root growth but also of the aerial part when grown both on plates and in greenhouse conditions. This phenotype is observed in double homozygous mutants only. Single mutants (gapcp1 or gapcp2) or mutant plants homozygous for one of the genes and heterozygous for the other are phenotypically indistinguishable from the wild-type plants) [Anoman 2015]; metabolism (GAPCp might be an important metabolic connector of glycolysis with other pathways, such as the phosphorylated pathway of serine biosynthesis, the ammonium assimilation pathway, or the metabolism of gamma-aminobutyrate, which in turn affect plant development) [Anoman 2015]; metabolism (plastidial isozyme GAPCp might be an important metabolic connector of glycolysis with other pathways, such as the phosphorylated pathway of serine biosynthesis, the ammonium assimilation pathway, or the metabolism of gamma-aminobutyrate, which in turn affect plant development) [Anoman 2015]; physiological function (plastidial isozymes GAPCps are critical for primary root growth and essential for microspore development. Plastidial isozyme GAPCp1 is not functionally important in photosynthetic cells but plays a fundamental role in roots and in heterotrophic cells of the aerial part. GAPCp1 expression in reproductive organs is necessary for Arabidopsis fertility. GAPCp activity may be required in root meristems and the root cap for normal primary root growth. GAPCp might be an important metabolic connector of glycolysis with other pathways, such as the phosphorylated pathway of serine biosynthesis, the ammonium assimilation pathway, or the metabolism of gamma-aminobutyrate, which in turn affect plant development. Isozymes GAPCp1 and GAPCp2 are redundant to one another) [Anoman 2015]; physiological function (the plastidial GAPCps are critical for primary root growth and essential for microspore development. Plastidial isozyme GAPCp might be an important metabolic connector of glycolysis with other pathways, such as the phosphorylated pathway of serine biosynthesis, the ammonium assimilation pathway, or the metabolism of gamma-aminobutyrate, which in turn affect plant development. Isozymes GAPCp1 and GAPCp2 are redundant to one another) [Anoman 2015]

References:
[Ryzlak 1988] Ryzlak, M.T.; Pietruszko, R. Heterogeneity of glyceraldehyde-3-phosphate dehydrogenase from human brain (1988), Biochim. Biophys. Acta, 954, 309-324.
[Mazzola 2003] Mazzola, J.L.; Sirover, M.A. Subcellular localization of human glyceraldehyde-3-phosphate dehydrogenase is independent of its glycolytic function (2003), Biochim. Biophys. Acta, 1622, 50-56.
[Graven 2003] Graven, K.K.; Bellur, D.; Klahn, B.D.; Lowrey, S.L.; Amberger, E. HIF-2alpha regulates glyceraldehyde-3-phosphate dehydrogenase expression in endothelial cells (2003), Biochim. Biophys. Acta, 1626, 10-18.
[Yamaguchi 2003] Yamaguchi, M.; Tsuchiya, Y.; Hishinuma, K.; Chikuma, T.; Hojo, H. Conformational change of glyceraldehyde-3-phosphate dehydrogenase induced by acetylleucine chloromethyl ketone is followed by unique enzymatic degradation (2003), Biol. Pharm. Bull., 26, 1648-1651.
[Marri 2005a] Marri, L.; Sparla, F.; Pupillo, P.; Trost, P. Co-ordinated gene expression of photosynthetic glyceraldehyde-3-phosphate dehydrogenase, phosphoribulokinase, and CP12 in Arabidopsis thaliana (2005), J. Exp. Bot., 56, 73-80.
[Marri 2005b] Marri, L.; Trost, P.; Pupillo, P.; Sparla, F. Reconstitution and properties of the recombinant glyceraldehyde-3-phosphate dehydrogenase/CP12/phosphoribulokinase supramolecular complex of Arabidopsis (2005), Plant Physiol., 139, 1433-1443.
[Ismail 2005] Ismail, S.A.; Park, H.W. Structural analysis of human liver glyceraldehyde-3-phosphate dehydrogenase (2005), Acta Crystallogr. Sect. D, D61, 1508-1513.
[Jenkins 2006] Jenkins, J.L.; Tanner, J.J. High-resolution structure of human D-glyceraldehyde-3-phosphate dehydrogenase (2006), Acta Crystallogr. Sect. D, D62, 290-301.
[Mazzola 2005] Mazzola, J.L.; Sirover, M.A. Aging of human glyceraldehyde-3-phosphate dehydrogenase is dependent on its subcellular localization (2005), Biochim. Biophys. Acta, 1722, 168-174.
[Zaffagnini 2007] Zaffagnini, M.; Michelet, L.; Marchand, C.; Sparla, F.; Decottignies, P.; Le Marechal, P.; Miginiac-Maslow, M.; Noctor, G.; Trost, P.; Lemaire, S.D. The thioredoxin-independent isoform of chloroplastic glyceraldehyde-3-phosphate dehydrogenase is selectively regulated by glutathionylation (2007), FEBS J., 274, 212-226.
[Omodeo Sale 2005] Omodeo Sale, F.; Vanzulli, E.; Caielli, S.; Taramelli, D. Regulation of human erythrocyte glyceraldehyde-3-phosphate dehydrogenase by ferriprotoporphyrin IX (2005), FEBS Lett., 579, 5095-5099.
[Sojar 2005] Sojar, H.T.; Genco, R.J. Identification of glyceraldehyde-3-phosphate dehydrogenase of epithelial cells as a second molecule that binds to Porphyromonas gingivalis fimbriae (2005), FEMS Immunol. Med. Microbiol., 45, 25-30.
[Carujo 2006] Carujo, S.; Estanyol, J.M.; Ejarque, A.; Agell, N.; Bachs, O.; Pujol, M.J. Glyceraldehyde 3-phosphate dehydrogenase is a SET-binding protein and regulates cyclin B-cdk1 activity (2006), Oncogene, 25, 4033-4042.
[Trost 2006] Trost, P.; Fermani, S.; Marri, L.; Zaffagnini, M.; Falini, G.; Scagliarini, S.; Pupillo, P.; Sparla, F. Thioredoxin-dependent regulation of photosynthetic glyceraldehyde-3-phosphate dehydrogenase: autonomous vs. CP12-dependent mechanisms (2006), Photosynth. Res., 89, 263-275.
[Wu 2007] Wu, J.; Lin, F.; Qin, Z. Sequestration of glyceraldehyde-3-phosphate dehydrogenase to aggregates formed by mutant huntingtin (2007), Acta Biochim. Biophys. Sin. (Shanghai), 39, 885-890.
[Kim 2007a] Kim, S.; Lee, J.; Kim, J. Regulation of oncogenic transcription factor hTAF(II)68-TEC activity by human glyceraldehyde-3-phosphate dehydrogenase (GAPDH) (2007), Biochem. J., 404, 197-206.
[Omodeo-Sale 2007] Omodeo-Sale, F.; Cortelezzi, L.; Riva, E.; Vanzulli, E.; Taramelli, D. Modulation of glyceraldehyde 3 phosphate dehydrogenase activity and tyr-phosphorylation of Band 3 in human erythrocytes treated with ferriprotoporphyrin IX (2007), Biochem. Pharmacol., 74, 1383-1389.
[Kuravsky 2007] Kuravsky, M.L.; Muronetz, V.I. Somatic and sperm-specific isoenzymes of glyceraldehyde-3-phosphate dehydrogenase: comparative analysis of primary structures and functional features (2007), Biochemistry, 72, 744-749.
[Shchutskaya 2008] Shchutskaya, Y.Y.; Elkina, Y.L.; Kuravsky, M.L.; Bragina, E.E.; Schmalhausen, E.V. Investigation of glyceraldehyde-3-phosphate dehydrogenase from human sperms (2008), Biochemistry, 73, 185-191.
[Loecken 2008] Loecken, E.M.; Guengerich, F.P. Reactions of glyceraldehyde 3-phosphate dehydrogenase sulfhydryl groups with bis-electrophiles produce DNA-protein cross-links but not mutations (2008), Chem. Res. Toxicol., 21, 453-458.
[Tsuchiya 2007] Tsuchiya, Y.; Okuno, Y.; Hishinuma, K.; Ezaki, A.; Okada, G.; Yamaguchi, M.; Chikuma, T.; Hojo, H. 4-Hydroxy-2-nonenal-modified glyceraldehyde-3-phosphate dehydrogenase is degraded by cathepsin G (2007), Free Radic. Biol. Med., 43, 1604-1615.
[Harada 2007] Harada, N.; Yasunaga, R.; Higashimura, Y.; Yamaji, R.; Fujimoto, K.; Moss, J.; Inui, H.; Nakano, Y. Glyceraldehyde-3-phosphate dehydrogenase enhances transcriptional activity of androgen receptor in prostate cancer cells (2007), J. Biol. Chem., 282, 22651-22661.
[Nakajima 2007] Nakajima, H.; Amano, W.; Fujita, A.; Fukuhara, A.; Azuma, Y.T.; Hata, F.; Inui, T.; Takeuchi, T. The active site cysteine of the proapoptotic protein glyceraldehyde-3-phosphate dehydrogenase is essential in oxidative stress-induced aggregation and cell death (2007), J. Biol. Chem., 282, 26562-26574.
[Kim 2007b] Kim, H.; Deng, L.; Xiong, X.; Hunter, W.D.; Long, M.C.; Pirrung, M.C. Glyceraldehyde 3-phosphate dehydrogenase is a cellular target of the insulin mimic demethylasterriquinone B1 (2007), J. Med. Chem., 50, 3423-3426.
[Seo 2008] Seo, J.; Jeong, J.; Kim, Y.M.; Hwang, N.; Paek, E.; Lee, K.J. Strategy for comprehensive identification of post-translational modifications in cellular proteins, including low abundant modifications: application to glyceraldehyde-3-phosphate dehydrogenase (2008), J. Proteome Res., 7, 587-602.
[Holtgrefe 2008] Holtgrefe, S.; Gohlke, J.; Starmann, J.; Druce, S.; Klocke, S.; Altmann, B.; Wojtera, J.; Lindermayr, C.; Scheibe, R. Regulation of plant cytosolic glyceraldehyde 3-phosphate dehydrogenase isoforms by thiol modifications (2008), Physiol. Plant., 133, 211-228.
[Mountassif 2009] Mountassif, D.; Baibai, T.; Fourrat, L.; Moutaouakkil, A.; Iddar, A.; El Kebbaj, M.S.; Soukri, A. Immunoaffinity purification and characterization of glyceraldehyde-3-phosphate dehydrogenase from human erythrocytes (2009), Acta Biochim. Biophys. Sin. (Shanghai), 41, 399-406.
[Li 2009] Li, Y.; Huang, T.; Zhang, X.; Wan, T.; Hu, J.; Huang, A.; Tang, H. Role of glyceraldehyde-3-phosphate dehydrogenase binding to hepatitis B virus posttranscriptional regulatory element in regulating expression of HBV surface antigen (2009), Arch. Virol., 154, 519-524.
[Patra 2009] Patra, S.; Ghosh, S.; Bera, S.; Roy, A.; Ray, S.; Ray, M. Molecular characterization of tumor associated glyceraldehyde-3-phosphate dehydrogenase (2009), Biochemistry (Moscow), 74, 717-727.
[Vissing 2008] Vissing, K.; Overgaard, K.; Nedergaard, A.; Fredsted, A.; Schjerling, P. Effects of concentric and repeated eccentric exercise on muscle damage and calpain-calpastatin gene expression in human skeletal muscle (2008), Eur. J. Appl. Physiol., 103, 323-332.
[Zhou 2008] Zhou, Y.; Yi, X.; Stoffer, J.B.; Bonafe, N.; Gilmore-Hebert, M.; McAlpine, J.; Chambers, S.K. The multifunctional protein glyceraldehyde-3-phosphate dehydrogenase is both regulated and controls colony-stimulating factor-1 messenger RNA stability in ovarian cancer (2008), Mol. Cancer Res., 6, 1375-1384.
[Baek 2008] Baek, D.; Jin, Y.; Jeong, J.; Lee, H.; Moon, H.; Lee, J.; Shin, D.; Kang, C.; Kim, D.; Nam, J.; Lee, S.; Yun, D. Suppression of reactive oxygen species by glyceraldehyde-3-phosphate dehydrogenase (2008), Phytochemistry, 69, 333-338.
[Rius 2008] Rius, S.P.; Casati, P.; Iglesias, A.A.; Gomez-Casati, D.F. Characterization of Arabidopsis lines deficient in GAPC-1, a cytosolic NAD-dependent glyceraldehyde-3-phosphate dehydrogenase (2008), Plant Physiol., 148, 1655-1667.
[Munoz-Bertomeu 2009] Munoz-Bertomeu, J.; Cascales-Minana, B.; Mulet, J.M.; Baroja-Fernandez, E.; Pozueta-Romero, J.; Kuhn, J.M.; Segura, J.; Ros, R. Plastidial glyceraldehyde-3-phosphate dehydrogenase deficiency leads to altered root development and affects the sugar and amino acid balance in Arabidopsis (2009), Plant Physiol., 151, 541-558.
[Koelln 2010] Koelln, J.; Zhang, Y.; Thai, G.; Demetriou, M.; Hermanowicz, N.; Duquette, P.; Van Den Noort, S.; Qin, Y. Inhibition of glyceraldehyde-3-phosphate dehydrogenase activity by antibodies present in the cerebrospinal fluid of patients with multiple sclerosis (2010), J. Immunol., 185, 1968-1975.
[Chaikuad 2011] Chaikuad, A.; Shafqat, N.; Al-Mokhtar, R.; Cameron, G.; Clarke, A.R.; Brady, R.L.; Oppermann, U.; Frayne, J.; Yue, W.W. Structure and kinetic characterization of human sperm-specific glyceraldehyde-3-phosphate dehydrogenase, GAPDS (2011), Biochem. J., 435, 401-409.
[Bedhomme 2012] Bedhomme, M.; Adamo, M.; Marchand, C.H.; Couturier, J.; Rouhier, N.; Lemaire, S.D.; Zaffagnini, M.; Trost, P. Glutathionylation of cytosolic glyceraldehyde-3-phosphate dehydrogenase from the model plant Arabidopsis thaliana is reversed by both glutaredoxins and thioredoxins in vitro (2012), Biochem. J., 445, 337-347.
[Guido 2010] Guido, R.; Cardoso, C.; De Moraes, M.; Andricopulo, A.; Cass, Q.; Oliva, G. Structural insights into the molecular basis responsible for the effects of immobilization on the kinetic parameters of glyceraldehyde-3-phosphate dehydrogenase from Trypanosoma cruzi and human (2010), J. Braz. Chem. Soc., 21, 1845-1853.
[Vescovi 2013] Vescovi, M.; Zaffagnini, M.; Festa, M.; Trost, P.; Lo Schiavo, F.; Costa, A. Nuclear accumulation of cytosolic glyceraldehyde-3-phosphate dehydrogenase in cadmium-stressed Arabidopsis roots (2013), Plant Physiol., 162, 333-346.
[Guo 2014a] Guo, L.; Ma, F.; Wei, F.; Fanella, B.; Allen, D.; Wang, X. Cytosolic phosphorylating glyceraldehyde-3-phosphate dehydrogenases affect Arabidopsis cellular metabolism and promote seed oil accumulation (2014), Plant Cell, 26, 3023-3035.
[Kishimoto 2016] Kishimoto, N.; Onitsuka-Kishimoto, A.; Iga, N.; Takamune, N.; Shoji, S.; Misumi, S. The C-terminal domain of glyceraldehyde 3-phosphate dehydrogenase plays an important role in suppression of tRNALys3 packaging into human immunodeficiency virus type-1 particles (2016), Biochem. Biophys. Rep., 8, 325-332 .
[Arutyunova 2013] Arutyunova, E.I.; Domnina, L.V.; Chudinova, A.A.; Makshakova, O.N.; Arutyunov, D.Y.; Muronetz, V.I. Localization of non-native D-glyceraldehyde-3-phosphate dehydrogenase in growing and apoptotic HeLa cells (2013), Biochemistry (Moscow), 78, 91-95 .
[Kuravsky 2014] Kuravsky, M.; Barinova, K.; Marakhovskaya, A.; Eldarov, M.; Semenyuk, P.; Muronetz, V.; Schmalhausen, E. Sperm-specific glyceraldehyde-3-phosphate dehydrogenase is stabilized by additional proline residues and an interdomain salt bridge (2014), Biochim. Biophys. Acta, 1844, 1820-1826 .
[Kuravsky 2015] Kuravsky, M.L.; Barinova, K.V.; Asryants, R.A.; Schmalhausen, E.V.; Muronetz, V.I. Structural basis for the NAD binding cooperativity and catalytic characteristics of sperm-specific glyceraldehyde-3-phosphate dehydrogenase (2015), Biochimie, 115, 28-34 .
[Takeda 2015] Takeda, T.; Fukui, Y. Possible role of NAD-dependent glyceraldehyde-3-phosphate dehydrogenase in growth promotion of Arabidopsis seedlings by low levels of selenium (2015), Biosci. Biotechnol. Biochem., 79, 1579-1586 .
[Maurer 2015] Maurer, J.; Bovo, F.; Gomes, E.; Loureiro, H.; Stevan, F.; Zawadzki-Baggio, S.; Nakano, M. Kinetic data of D-glyceraldehyde-3-phosphate dehydrogenase from HeLa cells (2015), Curr. Enzyme Inhib., 11, 124-131 .
[Zhang 2017] Zhang, K.; Sun, W.; Huang, L.; Zhu, K.; Pei, F.; Zhu, L.; Wang, Q.; Lu, Y.; Zhang, H.; Jin, H.; Zhang, L.H.; Zhang, L.; Yue, J. Identifying glyceraldehyde 3-phosphate dehydrogenase as a cyclic adenosine diphosphoribose binding protein by photoaffinity protein-ligand labeling approach (2017), J. Am. Chem. Soc., 139, 156-170 .
[Qvit 2016] Qvit, N.; Joshi, A.U.; Cunningham, A.D.; Ferreira, J.C.; Mochly-Rosen, D. Glyceraldehyde-3-phosphate dehydrogenase (GAPDH) protein-protein interaction inhibitor reveals a non-catalytic role for GAPDH oligomerization in cell death (2016), J. Biol. Chem., 291, 13608-13621 .
[Kunjithapatham 2015] Kunjithapatham, R.; Geschwind, J.F.; Devine, L.; Boronina, T.N.; OMeally, R.N.; Cole, R.N.; Torbenson, M.S.; Ganapathy-Kanniappan, S. Occurrence of a multimeric high-molecular-weight glyceraldehyde-3-phosphate dehydrogenase in human serum (2015), J. Proteome Res., 14, 1645-1656 .
[Danshina 2016] Danshina, P.; Qu, W.; Temple, B.; Rojas, R.; Miley, M.; Machius, M.; Betts, L.; OBrien, D. Structural analyses to identify selective inhibitors of glyceraldehyde 3-phosphate dehydrogenase-S, a sperm-specific glycolytic enzyme (2016), Mol. Hum. Reprod., 22, 410-426 .
[Kosova 2015] Kosova, A.A.; Khodyreva, S.N.; Lavrik, O.I. Glyceraldehyde-3-phosphate dehydrogenase (GAPDH) interacts with apurinic/apyrimidinic sites in DNA (2015), Mutat. Res., 779, 46-57 .
[Guo 2014b] Guo, L.; Ma, F.; Wei, F.; Fanella, B.; Allen, D.K.; Wang, X. Cytosolic phosphorylating glyceraldehyde-3-phosphate dehydrogenases affect Arabidopsis cellular metabolism and promote seed oil accumulation (2014), Plant Cell, 26, 3023-3035 .
[Anoman 2015] Anoman, A.D.; Munoz-Bertomeu, J.; Rosa-Tellez, S.; Flores-Tornero, M.; Serrano, R.; Bueso, E.; Fernie, A.R.; Segura, J.; Ros, R. Plastidial glycolytic glyceraldehyde-3-phosphate dehydrogenase is an important determinant in the carbon and nitrogen metabolism of heterotrophic cells in Arabidopsis (2015), Plant Physiol., 169, 1619-1637 .
[Anoman 2016] Anoman, A.D.; Flores-Tornero, M.; Rosa-Tellez, S.; Munoz-Bertomeu, J.; Segura, J.; Ros, R. The specific role of plastidial glycolysis in photosynthetic and heterotrophic cells under scrutiny through the study of glyceraldehyde-3-phosphate dehydrogenase (2016), Plant Signal. Behav., 11, e1128614 .
[Suzuki 2015] Suzuki, M.; Sasabe, J.; Miyoshi, Y.; Kuwasako, K.; Muto, Y.; Hamase, K.; Matsuoka, M.; Imanishi, N.; Aiso, S. Glycolytic flux controls D-serine synthesis through glyceraldehyde-3-phosphate dehydrogenase in astrocytes (2015), Proc. Natl. Acad. Sci. USA, 112, E2217-E2224 .
[Margaryan 2015] Margaryan, H.; Dorosh, A.; Capkova, J.; Manaskova-Postlerova, P.; Philimonenko, A.; Hozak, P.; Peknicova, J. Characterization and possible function of glyceraldehyde-3-phosphate dehydrogenase-spermatogenic protein GAPDHS in mammalian sperm (2015), Reprod. Biol. Endocrinol., 13, 15 .
[Moreno 2021] Moreno, J.C.; Rojas, B.E.; Vicente, R.; Gorka, M.; Matz, T.; Chodasiewicz, M.; Peralta-Ariza, J.S.; Zhang, Y.; Alseekh, S.; Childs, D.; Luzarowski, M.; Nikoloski, Z.; Zarivach, R.; Walther, D.; Hartman, M.D.; Figueroa, C.M.; Iglesias, A.A.; Fernie, A.R.; Skirycz, A. Tyr-Asp inhibition of glyceraldehyde 3-phosphate dehydrogenase affects plant redox metabolism (2021), EMBO J., 40, e106800 .
[Ding 2021] Ding, X.; Wang, L.; Chen, M.; Wu, Y.; Ge, S.; Li, J.; Fan, X.; Lin, M. Sperm-specific glycolysis enzyme glyceraldehyde-3-phosphate dehydrogenase regulated by transcription factor SOX10 to promote uveal melanoma tumorigenesis (2021), Front. Cell Dev. Biol., 9, 610683 .
[Barinova 2017] Barinova, K.V.; Eldarov, M.A.; Khomyakova, E.V.; Muronetz, V.I.; Schmalhausen, E.V. Isolation of recombinant human untagged glyceraldehyde-3-phosphate dehydrogenase from E.coli producer strain (2017), Protein Expr. Purif., 137, 1-6 .